MNXR162636: reaction in the MetaNetX namespace

Reaction: 2-aminoprop-2-enoate + Seleno-L-homocysteine = L-selenocystathionine
Not balanced or not checked.
Compounds:
- 2-aminoprop-2-enoate (MNXM1092484; biggM:a2m2prpnte)
- Seleno-L-homocysteine (MNXM1094113; biggM:selenlhcys)
- L-selenocystathionine (MNXM1094112; biggM:selencysthne)

The same reaction in each source database:
- BiGG SELCDH: H+ + 2-aminoprop-2-enoate + Seleno-L-homocysteine = L-selenocystathionine
